Complex: Vacuolar proton translocating ATPase complex, ATP6V0A2 variant
Organism: Homo sapiens
Complex Portal accession: CPX-6904
Also called: V-ATPase complex
Assembly: Hetero 32-mer

Translocates protons across a lipid bilayer via an ATP-driven rotary mechanism, thus acidifing the lumen of its resident organelle. Membrane-bound ion transporters/proton exchangers use the pH gradient to sequester metal ions to the vacuole and other cellular organelles. The combined action of the V-ATPase and membrane transporters plays a key role in maintaining cellular homoeostasis. The ATP6V0A2 variant localizes to the Golgi apparatus.

Properties: The V-ATPase complex can be functionally separated into two subcomplexes: the V1 domain is a 600-650 kDa peripheral complex involved directly in ATP hydrolysis and the integral membrane V0 domain responsible for the translocation of protons across a membrane bilayer. The membrane-embedded V0 domain is assembled in the endoplasmic reticulum and is composed of components a, c, c'', d, e, f, ATP6AP1/Ac45 and ATP6AP2/PRR (ATP6V0A1/ATP6V0A2/ATP6V0A3/ATP6V0A14, ATP6V0C, ATP6V0B, ATP6V0D1/ATP6V0D2, ATP6V0E1/ATP6V0E2, RNASEK, ATP6AP, ATP6AP2). The soluble V1 domain contains subunits A-H (ATP6V1A, ATP6V1B1, ATP6V1B2, ATP6V1C1, ATP6V1C2, ATP6V1D, ATP6V1E1, ATP6V1E2, ATP6V1E3, ATP6V1F, ATP6V1G1, ATP6V1G2, ATP6V1AG3, ATP6V1H) and consists of three catalytic AB heterodimers that form a heterohexamer, three peripheral stalks each consisting of EG heterodimers, one central rotor including subunits D and F, and the regulatory subunits C and H. Sequential ATP hydrolysis by the AB subunits produces conformational changes in the A3B3 hexamer that induce rotation of the central stalk (DFd) and the c-ring. The c, and c'' subunits that form the c-ring have conserved glutamate residues on their outer alpha-helices that are required for proton translocation. For every three ATP hydrolysis events, there is one complete rotation of the central stalk and c-ring.

Gene Ontology: Golgi membrane (GO:0000139); Golgi lumen acidification (GO:0061795); proton-transporting V-type ATPase complex (GO:0033176); proton-transporting ATPase activity, rotational mechanism (GO:0046961); proton transmembrane transport (GO:1902600)

Components:
1. ATP6AP2 (Renin receptor, UniProt O75787), 1 copy
2. ATP6V0C (V-type proton ATPase 16 kDa proteolipid subunit c, UniProt P27449), 9 copies
3. ATP6V1A (V-type proton ATPase catalytic subunit A, UniProt P38606), 3 copies
4. ATP6AP1 (V-type proton ATPase subunit S1, UniProt Q15904), 1 copy
5. ATP6V1F (V-type proton ATPase subunit F, UniProt Q16864), 1 copy
6. RNASEK (Ribonuclease kappa, UniProt Q6P5S7), 1 copy
7. ATP6V0B (V-type proton ATPase 21 kDa proteolipid subunit c'', UniProt Q99437), 1 copy
8. ATP6V1H (V-type proton ATPase subunit H, UniProt Q9UI12)
9. ATP6V0A2 (V-type proton ATPase 116 kDa subunit a 2, UniProt Q9Y487), 1 copy
10. ATP6V1D (V-type proton ATPase subunit D, UniProt Q9Y5K8), 1 copy
11. one of ATP6V0E1 (V-type proton ATPase subunit e 1, UniProt O15342), ATP6V0E2 (V-type proton ATPase subunit e 2, UniProt Q8NHE4), 1 copy
12. one of ATP6V1G2 (V-type proton ATPase subunit G 2, UniProt O95670), ATP6V1G3 (V-type proton ATPase subunit G 3, UniProt Q96LB4), ATP6V1G1 (V-type proton ATPase subunit G 1, UniProt O75348), 3 copies
13. one of ATP6V1B1 (V-type proton ATPase subunit B, kidney isoform, UniProt P15313), ATP6V1B2 (V-type proton ATPase subunit B, brain isoform, UniProt P21281), 3 copies
14. one of ATP6V1C1 (V-type proton ATPase subunit C 1, UniProt P21283), ATP6V1C2 (V-type proton ATPase subunit C 2, UniProt Q8NEY4), 1 copy
15. one of ATP6V0D2 (V-type proton ATPase subunit d 2, UniProt Q8N8Y2), ATP6V0D1 (V-type proton ATPase subunit d 1, UniProt P61421), 1 copy
16. one of ATP6V1E2 (V-type proton ATPase subunit E 2, UniProt Q96A05), ATP6V1E1 (V-type proton ATPase subunit E 1, UniProt P36543), 3 copies

Disease: Autosomal recessive cutis laxa, type 2 (ARCL2) [MONDO:0019573]: appears to cover a spectrum of connective tissue disorders characterized by the association of wrinkled, redundant and sagging inelastic skin with growth and developmental delay, and skeletal anomalies. The spectrum ranges from patients with classic ARCL2 (ARCL, DebrC) type) to patients with a milder form of the disease, wrinkled skin syndrome (WSS).; Early infantile epileptic encephalopathy (EIEE) (Ohtahara syndrome) [Early infantile epileptic encephalopathy]: one of the most severe forms of age-related epileptic encephalopathies, characterized by the onset of tonic spasms within the first 3 months of life that can be generalized or lateralized, independent of the sleep cycle and that can occur hundreds of times per day, leading to psychomotor impairment and death.; Immunodeficiency 47 [immunodeficiency 47]: any primary immunodeficiency disease in which the cause of the disease is a mutation in the ATP6AP1 gene.
EC: 7.1.2.2
Rhea reactions: RHEA:57720
Reactome: R-HSA-1222549
PDB structures: 6WLW
EMDB maps: EMD-21844
Evidence: biological system reconstruction evidence based on inference from background scientific knowledge used in manual assertion (ECO:0005547)
References: PMID 32001091, PMID 33065002